MNXR157860: GLYCS II

Reaction: (R)-S-lactoylglutathione (MNXM1093274) + H2O (WATER) = (S)-lactate (MNXM1371363) + H(+) (MNXM1) + glutathione (MNXM490899)
Mass and charge balanced.

The same reaction in each source database:
- BiGG GLYCS_II (GLYCS II): Reduced glutathione + H+ + L-Lactate = H2O H2O + (R)-S-Lactoylglutathione
